Binding of (ant)agonist to peroxisome proliferator–activated receptor alpha leads to Altered peroxisome proliferator–activated receptor alpha activity
Key event relationship 3185, AOP-Wiki
Upstream event: Binding of (ant)agonist to peroxisome proliferator–activated receptor alpha
Downstream event: Altered peroxisome proliferator–activated receptor alpha activity

Part of:
- Reduced oligodendrocyte differentiation during neurodevelopment leading to impaired learning and memory (AOP 525)